MNXR167398: reaction in the MetaNetX namespace

Reaction: (9Z)-octadecenoyl-CoA (MNXM1364155) + 1-decanoylglycerol (MNXM146800) = 1-decanoyl-2-(9Z-octadecenoyl)-glycerol (MNXM150035) + CoA (MNXM727276)
Mass and charge balanced.

The same reaction in each source database:
- Rhea 38019: 1-decanoylglycerol + (9Z)-octadecenoyl-CoA = 1-decanoyl-2-(9Z-octadecenoyl)-glycerol + CoA
